Alkaloid biosynthesis in Aspergillus lentulus

Class: Alkaloid biosynthesis

Member: Nonribosomal peptide synthetase lenA, gene lenA, UniProt A0AAN4PB13, EC 6.3.2.-
  Cofactors: pantetheine 4'-phosphate
  Function: Nonribosomal peptide synthetase; part of the gene cluster that mediates the biosynthesis of the ergot alkaloids lentopeptins A and B (PubMed:35302734). Within the pathway, lenA catalyzes the biosynthesis of the Ala-Val-Ala peptide chain, including a cinnamic acid moiety as the starting unit. The release of the peptide from the enzyme is accomplished via a cyclization reaction catalyzed by the terminal condensation-like (Ct) domain of lenA to form the N-acyldiketopiperazine intermediate. The reaction appears to proceed through a nucleophilic attack on the carbonyl carbon by a lone electron pair of the valine amide nitrogen (PubMed:35302734). The phenylalanine ammonia-lyase lenB provides the starter unit for the synthesis of the N-acyldiketopiperazine intermediate by the NRPS lenA, while the cytochrome P450 monooxygenase lenC is involved in the post-NRPS oxidative modification steps to form lentopeptins A and B (PubMed:35302734).
  Evidence for the pathway: experimental (PMID:35302734)
Member: Phenylalanine ammonia-lyase lenB, gene lenB, UniProt A0AAN4PAE6, EC 4.3.1.24
  L-phenylalanine => (E)-cinnamate + NH4(+) [RHEA:21384] PMID:35302734
  Evidence for the pathway: curator inference (PMID:35302734)
Member: Cytochrome P450 monooxygenase lenC, gene lenC, UniProt A0AAN4PBA1, EC 1.-.-.-
  Cofactors: heme
  Location: Membrane; Single-pass membrane protein
  Function: Nonribosomal peptide synthetase; part of the gene cluster that mediates the biosynthesis of the ergot alkaloids lentopeptins A and B (PubMed:35302734). Within the pathway, lenC catalyzes the post-NRPS oxidative modification steps using as substrate the N-acyldiketopiperazine intermediate produced by the NRPS lenA. Lentopeptin A forms via a stereospecific hydroxylation, followed by a spontaneous bicyclic lactam core formation, while lentopeptin B is produced through an initial dehydrogenation, followed by a bicyclic lactam core formation and stereospecific hydration (PubMed:35302734). The phenylalanine ammonia-lyase lenB provides the cinnamic acid starter unit to the NRPS lenA for the synthesis of the N-acyldiketopiperazine intermediate which in turn is converted into lentopeptins A and B by lenC (PubMed:35302734).
  Evidence for the pathway: experimental (PMID:35302734)
